MNXR204214: reaction in the MetaNetX namespace

Reaction: alpha-maltopentaose (MNXM1104039) + D-glucose (MNXM1364061) = alpha-maltotetraose (MNXM1104617) + maltose
Mass and charge balanced.

The same reaction in each source database:
- VMH AMALT2: Maltose + Maltotetraose => D-glucose + maltopentaose
